Purine and Pyrimidine Biosynthesis in Corynebacterium glutamicum ATCC 13032
Subsystem of iCW773R, a genome-scale metabolic model of Corynebacterium glutamicum ATCC 13032. It holds 23 reactions and 23 genes.
The model file names no subsystems; reactions are grouped by the subsystem or pathway that their identifiers have in BiGG, VMH, KEGG or MetaCyc, so a group may be only a fragment of its pathway.

reaction | equation | compartment | EC | gene rule | PMID
adenylosuccinate synthase | L-Aspartate + GTP + IMP → N6-(1,2-Dicarboxyethyl)-AMP + GDP + 2 H+ + Phosphate | cytosol | 6.3.4.4 | CGL_RS13785 | -
adenylsuccinate lyase | N6-(1,2-Dicarboxyethyl)-AMP ⇌ AMP + Fumarate | cytosol | 4.3.2.2 | Cgl2598 | -
adenylosuccinate lyase | (S)-2-[5-Amino-1-(5-phospho-D-ribosyl)imidazole-4-carboxamido]succinate ⇌ 5-Amino-1-(5-Phospho-D-ribosyl)imidazole-4-carboxamide + Fumarate | cytosol | 4.3.2.2 | Cgl2598 | -
phosphoribosylaminoimidazolecarboxamide formyltransferase | 10-Formyltetrahydrofolate + 5-Amino-1-(5-Phospho-D-ribosyl)imidazole-4-carboxamide ⇌ 5-Formamido-1-(5-phospho-D-ribosyl)imidazole-4-carboxamide + 5,6,7,8-Tetrahydrofolate | cytosol | 2.1.2.3 | purH | -
IMP cyclohydrolase | H2O + IMP ⇌ 5-Formamido-1-(5-phospho-D-ribosyl)imidazole-4-carboxamide | cytosol | 3.5.4.10 | - | -
phosphoribosylglycinamide formyltransferase | 10-Formyltetrahydrofolate + N1-(5-Phospho-D-ribosyl)glycinamide ⇌ N2-Formyl-N1-(5-phospho-D-ribosyl)glycinamide + H+ + 5,6,7,8-Tetrahydrofolate | cytosol | 2.1.2.2 | purN and purT | -
phosphoribosylformylglycinamidine synthase | ATP + N2-Formyl-N1-(5-phospho-D-ribosyl)glycinamide + L-Glutamine + H2O → ADP + 2-(Formamido)-N1-(5-phospho-D-ribosyl)acetamidine + L-Glutamate + H+ + Phosphate | cytosol | 6.3.5.3 | purL and purQ and purS | -
phosphoribosylaminoimidazole synthase | ATP + 2-(Formamido)-N1-(5-phospho-D-ribosyl)acetamidine → ADP + 5-amino-1-(5-phospho-D-ribosyl)imidazole + 2 H+ + Phosphate | cytosol | 6.3.3.1 | purM | -
phosphoribosylaminoimidazole carboxylase | 5-amino-1-(5-phospho-D-ribosyl)imidazole + ATP + Bicarbonate → 5-phosphoribosyl-5-carboxyaminoimidazole + ADP + H+ + Phosphate | cytosol | 6.3.4.18 | CGL_RS03550 | -
phosphoribosylaminoimidazole carboxylase (mutase rxn) | 5-amino-1-(5-phospho-D-ribosyl)imidazole-4-carboxylate ⇌ 5-phosphoribosyl-5-carboxyaminoimidazole | cytosol | 5.4.99.18 | purE | -
aspartate carbamoyltransferase | L-Aspartate + Carbamoyl phosphate → N-Carbamoyl-L-aspartate + H+ + Phosphate | cytosol | 2.1.3.2 | CGL_RS08060 | -
dihydroorotase | (S)-Dihydroorotate + H2O ⇌ N-Carbamoyl-L-aspartate + H+ | cytosol | 3.5.2.3 | CGL_RS08060 | -
CTP synthase (glutamine) | ATP + L-Glutamine + H2O + UTP → ADP + CTP + L-Glutamate + 2 H+ + Phosphate | cytosol | 6.3.4.2 | CGL_RS07090 | -
dihydoorotic acid dehydrogenase (quinone8) | (S)-Dihydroorotate + Ubiquinone-8 → Orotate + Ubiquinol-8 | cytosol | 1.3.3.1 | CGL_RS07605 | -
orotate phosphoribosyltransferase | Orotidine 5'-phosphate + Diphosphate ⇌ Orotate + 5-Phospho-alpha-D-ribose 1-diphosphate | cytosol | 2.4.2.10 | pyrE | -
glutamine phosphoribosyldiphosphate amidotransferase | L-Glutamine + H2O + 5-Phospho-alpha-D-ribose 1-diphosphate → L-Glutamate + Diphosphate + 5-Phospho-beta-D-ribosylamine | cytosol | 2.4.2.14 | purF | -
phosphoribosylglycinamide synthase | ATP + Glycine + 5-Phospho-beta-D-ribosylamine ⇌ ADP + N1-(5-Phospho-D-ribosyl)glycinamide + H+ + Phosphate | cytosol | 6.3.4.13 | purD | -
GAR transformylase-T | ATP + Formate + N1-(5-Phospho-D-ribosyl)glycinamide → ADP + N2-Formyl-N1-(5-phospho-D-ribosyl)glycinamide + H+ + Phosphate | cytosol | 2.1.2, 2.1.2.- | - | -
dihydroorotic acid (menaquinone-8) | (S)-Dihydroorotate + Menaquinone 8 → Menaquinol 8 + Orotate | cytosol | - | CGL_RS07605 | -
IMP dehydrogenase | H2O + IMP + NAD+ → H+ + NADH + Xanthosine 5'-phosphate | cytosol | 1.1.1.205 | guaB or CGL_RS03035 or CGL_RS13355 | -
GMP synthase | ATP + L-Glutamine + H2O + Xanthosine 5'-phosphate → AMP + L-Glutamate + GMP + 2 H+ + Diphosphate | cytosol | 6.3.5.2 | guaA | -
orotidine-5'-phosphate decarboxylase | H+ + Orotidine 5'-phosphate → CO2 + UMP | cytosol | 4.1.1.23 | pyrF | -
phosphoribosylaminoimidazolesuccinocarboxamide synthase | 5-amino-1-(5-phospho-D-ribosyl)imidazole-4-carboxylate + L-Aspartate + ATP → (S)-2-[5-Amino-1-(5-phospho-D-ribosyl)imidazole-4-carboxamido]succinate + ADP + H+ + Phosphate | cytosol | 6.3.2.6 | CGL_RS12960 | -

Genes: Cgl2598, CGL_RS13785, purH, CGL_RS03550, purE, CGL_RS08060, CGL_RS07090, CGL_RS07605, purN, purT, purF, guaA, guaB, CGL_RS03035, CGL_RS13355, pyrF, pyrE, purD, purM, CGL_RS12960, purL, purQ, purS